3-Nitropropanoate (cpd01655) in ModelSEED biochemistry

formula C3H4NO4, charge -1, mass 118.0; SMILES O=C([O-])CC[N+](=O)[O-]; InChIKey WBLZUCOIBUDNBV-UHFFFAOYSA-M

Synonyms: 3-Nitropropionic acid; 3-nitro-1-propionate; 3-nitropropanoate anion; 3-nitropropanoate(1-); 3-nitropropionate; 3-nitropropionate anion; 3-nitropropionate(1-); beta-Nitropropanoate

KEGG C05669; MetaCyc CPD-8147; ChEBI 59899

Formed in:
- beta-Alanine => 3-Nitropropanoate (rxn39277)
- 3-aci-Nitropropanoate <=> 3-Nitropropanoate (rxn58854)
Consumed in:
- NADP + 3-Nitropropanoate <=> NADPH + H+ + 3-Nitroacrylate (rxn02753, EC 1.3.1.16)